Signed pathway graph from Reactome. Organism: Homo sapiens.

- GJA1 activates or gives rise to (+) GJA1

Genes (1): GJA1

Pathway: Transport of connexins along the secretory pathway